Curated chemical-gene interactions, Comparative Toxicogenomics Database
Organism: Rattus norvegicus

Interactions in context:
- the compound inhibits the reaction [FGF1 protein results in increased abundance of Nitric Oxide] (PMID 16524372)
- the compound inhibits the reaction [FGF1 protein results in increased expression of and results in increased secretion of NGF protein] (PMID 15773903)
- the compound inhibits the reaction [FGF1 protein results in increased expression of FGFR1 protein] (PMID 15773903)
- the compound inhibits the reaction [FGF1 protein results in increased expression of NOS2 mRNA] (PMID 16524372)
- the compound inhibits the reaction [FGF1 protein results in increased expression of POSTN mRNA] (PMID 15121739)
- the compound inhibits the reaction [FGFR1 protein results in increased phosphorylation of FGFR1 protein] (PMID 12805413)

Compound: PD 166866 (MeSH C113399)
